Regulon: T-box(Gly) regulon
Species: Lactobacillus salivarius subsp. salivarius UCC118
Database: RegPrecise 3
Biological process: Amino acid metabolism
Effector: Gly-tRNA
Regulator family: RF00230
Regulog: T-box(Gly) - Lactobacillaceae
Regulator type: RNA regulatory element
Size: 2 genes in 1 operons
Method: comparative genomics reconstruction; positions are relative to the first gene's start codon

Regulated operons:
- glyQ-glyS. Element: AAAGTAAACATTGAT... at -259 (score 55.5). Genes: glyQ (LSL_0912): Glycyl-tRNA synthetase alpha chain (EC 6.1.1.14); glyS (LSL_0911): Glycyl-tRNA synthetase beta chain (EC 6.1.1.14).
